Reaction: beta-lactose 6'-phosphate [side 1] + an [HPr]-L-histidine [side 1] = an [HPr protein]-Npi-phospho-L-histidine [side 1] + beta-lactose [side 2]
Mass and charge balanced. Transport between compartments.
Compounds:
- beta-lactose 6'-phosphate (MNXM1106814; metacycM:CPD-15974), C12H21O14P, charge -2, SMILES O=P([O-])([O-])OC[C@H]1O[C@@H](O[C@H]2[C@H](O)[C@@H](O)[C@H](O)O[C@@H]2CO)[C@H](O)[C@@H](O)[C@H]1O
- an [HPr]-L-histidine (MNXM162244; metacycM:Hpr-Histidine), C6H7N3O*2, charge 0, SMILES [*]N[C@@H](CC1=CNC=N1)C([*])=O
- an [HPr protein]-Npi-phospho-L-histidine (MNXM162243; metacycM:Hpr-pi-phospho-L-histidines), C6H6N3O4P*2, charge -2, SMILES [*]N[C@@H](CC1=CN=CN1P(=O)([O-])[O-])C([*])=O
- beta-lactose (MNXM734837; chebi:36218), C12H22O11, charge 0, SMILES OC[C@H]1O[C@@H](O[C@H]2[C@H](O)[C@@H](O)[C@H](O)O[C@@H]2CO)[C@H](O)[C@@H](O)[C@H]1O

The same reaction in each source database:
- MetaCyc: an [HPr protein]-Npi-phospho-L-histidine [inside] + beta-lactose [outside] => beta-lactose 6'-phosphate [inside] + an [HPr]-L-histidine [inside]

Names: protein-N(pi)-phosphohistidine--lactose phosphotransferase
EC numbers: 2.7.1.207 (protein-N(pi)-phosphohistidine--lactose phosphotransferase)
Source identifiers: MetaCyc RXN-15159
MetaNetX MNXR119179
